Regulon: TPP regulon
Species: Cyanothece sp. PCC 7425
Database: RegPrecise 3
Biological process: Thiamine biosynthesis
Effector: Thiamine pyrophosphate
Regulator family: RF00059
Regulog: TPP - Cyanobacteria
Regulator type: RNA regulatory element
Size: 1 genes in 1 operons
Method: comparative genomics reconstruction; positions are relative to the first gene's start codon

Regulated operons:
- thiC. Element: GCTCAAGCTAGGGGT... at -103 (score 68.3). Genes: thiC (Cyan7425_3220): Phosphomethylpyrimidine synthase.
